Eterobarb (USAN/INN)
KEGG drug D04077
Also called: Antilon (TN)

## Properties
* Formula: C16H20N2O5
* Exact mass: 320.1372
* Mol weight: 320.34

## Efficacy
* Anticonvulsant

## Interactions
* Drug interaction

## Class
* Neuropsychiatric agent
* DG03199  Antiepileptic agent
* DG01904  Barbiturate antiepileptic

## Classification
* Drug groups > Neuropsychiatric agent > DG03199  Antiepileptic agent > DG01904  Barbiturate antiepileptic

## Comment
* Barbiturate derivative

## Cross-references
* CAS: 27511-99-5
* PubChem: 47206033
* LigandBox: D04077
* NIKKAJI: J10.732H
